A compound

## Properties
- Formula: C44H69NO12
- Exact mass: 803.4820
- Mol weight: 804.02
- Sequence: 0 Ska  1 Mtk  2 Mtk  3 Man  4 Pyd  5 Mte  6 Mte  7 Mak  8 Mae 9 Mtn  10 Man  11 Pip
- Type: PKNRP
- Organism: Streptomyces sp. MA6548
- Gene: 0-4 fkbB [UP:Q9ZGA4]; 5-6 fkbC; 7-10 fkbA [UP:P95814]; 11 fkbP [UP:Q9ZGA6]

## Pathways
- Type I polyketide structures (map01052)

## Classification
- Lipids > PK  Polyketides > PK04 Macrolides and lactone polyketides

Name of this compound: Tacrolimus
KEGG compound C01375
Also called: FK506; FK 506

## Comment
- 4 Pyd is modified by vinyl. (allylmalonyl-CoA extension unit)
- Same as: D08556

## Cross-references
- CAS: 104987-11-3
- PubChem: 4572
- ChEBI: 61049
- LIPIDMAPS: LMPK04000003
- PDB-CCD: FK5[PDBj]
- J-GLOBAL: J313.679E
